Regulon: BglR regulon
Species: Vibrio splendidus LGP32
Database: RegPrecise 3
Biological process: Beta-glucosides utilization
Effector: Beta-glucoside
Regulator family: LacI
Regulator locus tag: VS_II1392
Regulog: BglR - Vibrionales
Regulator type: Transcription factor
Regulation mode: repressor
Size: 8 genes in 2 operons
Method: comparative genomics reconstruction; positions are relative to the first gene's start codon

Regulated operons:
- bglP. Site: AAATGAAAGCGATTTCAAGC at -207 (score 5.9). Genes: bglP (VS_II1393): Predicted porin for beta-glucosides.
- bglR-bglE-bglF-bglG-bglB-bglK-VS_II1386. Sites: ATCTGTAAGCGCTTTCATGA at -140 (score 5.7); TTTTGTAAGCGGTTACAAGC at -41 (score 5). Genes: bglR (VS_II1392): Transcriptional regulator for beta-glucoside utilization, LacI family; bglE (VS_II1391): Predicted beta-glucoside ABC transporter, periplasmic component; bglF (VS_II1390): Predicted beta-glucoside ABC transporter, permease component; bglG (VS_II1389): Predicted beta-glucoside ABC transporter, permease component; bglB (VS_II1388): Beta-glucosidase (EC 3.2.1.21); bglK (VS_II1387): Predicted beta-glucoside ABC transporter, ATP-binding protein; VS_II1386: Cellodextrin-phosphorylase (EC 2.4.1.49).
